Organism: Aeromonas salmonicida (strain A449)

Sub-pathway: L-seryl-tRNA(Sec) from L-serine and tRNA(Sec)
Step 1 of 1: Serine--tRNA ligase, gene serS (ASA_2435), UniProt A4SNK6, EC 6.1.1.11
  tRNA(Ser) + L-serine + ATP = L-seryl-tRNA(Ser) + AMP + diphosphate + H(+) [RHEA:12292]
  tRNA(Sec) + L-serine + ATP = L-seryl-tRNA(Sec) + AMP + diphosphate + H(+) [RHEA:42580]
  Location: Cytoplasm
  Function: Catalyzes the attachment of serine to tRNA(Ser). Is also able to aminoacylate tRNA(Sec) with serine, to form the misacylated tRNA L-seryl-tRNA(Sec), which will be further converted into selenocysteinyl-tRNA(Sec).
  Evidence for the pathway: by sequence model

Pathway: selenocysteinyl-tRNA(Sec) biosynthesis (aminoacyl-trna biosynthesis) in Aeromonas salmonicida (strain A449).
